MNXR171875: reaction in the MetaNetX namespace

Reaction: aurasperone B (MNXM119516) + NADP(+) (MNXM5) + 2 H2O (WATER) = 2 fonsecin B (MNXM125743) + H(+) (MNXM1) + O2 (MNXM735438) + NADPH (MNXM738702)
Mass and charge balanced.
Compounds:
- aurasperone B (MNXM119516; chebi:133756), C32H30O12, charge 0, SMILES COC1=CC(OC)=C2C(=C1)C(C1=C(OC)C3=C(C=C4OC(C)(O)CC(=O)C4=C3O)C=C1OC)=C1OC(C)(O)CC(=O)C1=C2O
- NADP(+) (MNXM5; chebi:58349), C21H25N7O17P3, charge -3, SMILES NC(=O)C1=CC=C[N+]([C@@H]2O[C@H](COP(=O)([O-])OP(=O)([O-])OC[C@H]3O[C@@H](N4C=NC5=C4N=CN=C5N)[C@H](OP(=O)([O-])[O-])[C@@H]3O)[C@@H](O)[C@H]2O)=C1
- H2O (WATER; mnx:WATER), H2O, charge 0, SMILES [H]O[H]
- fonsecin B (MNXM125743; chebi:133825), C16H16O6, charge 0, SMILES COC1=CC(OC)=C2C(=C1)C=C1OC(C)(O)CC(=O)C1=C2O
- H(+) (MNXM1; mnx:PROTON), H, charge 1, SMILES [H+]
- O2 (MNXM735438; chebi:15379), O2, charge 0, SMILES O=O
- NADPH (MNXM738702; chebi:57783), C21H26N7O17P3, charge -4, SMILES NC(=O)C1=CN([C@@H]2O[C@H](COP(=O)([O-])OP(=O)([O-])OC[C@H]3O[C@@H](N4C=NC5=C4N=CN=C5N)[C@H](OP(=O)([O-])[O-])[C@@H]3O)[C@@H](O)[C@H]2O)C=CC1

The same reaction in each source database:
- Rhea 62788: 2 fonsecin B + NADPH + O2 + H(+) = aurasperone B + NADP(+) + 2 H2O
